Equation: 3-oxopropanoate + NADP(+) + CoA = acetyl-CoA + CO2 + NADPH
Left side:
- 3-oxopropanoate: CHEBI:33190; formula C3H3O3, charge -1; SMILES O=CCC(=O)[O-]
- NADP(+) [NADP(3−)]: CHEBI:58349; formula C21H25N7O17P3, charge -3; SMILES NC(=O)c1ccc[n+]([C@@H]2O[C@H](COP(=O)([O-])OP(=O)([O-])OC[C@H]3O[C@@H](n4cnc5c(N)ncnc54)[C@H](OP(=O)([O-])[O-])[C@@H]3O)[C@@H](O)[C@H]2O)c1
- CoA [coenzyme A(4−)]: CHEBI:57287; formula C21H32N7O16P3S, charge -4; SMILES CC(C)(COP(=O)([O-])OP(=O)([O-])OC[C@H]1O[C@@H](n2cnc3c(N)ncnc32)[C@H](O)[C@@H]1OP(=O)([O-])[O-])[C@@H](O)C(=O)NCCC(=O)NCCS
Right side:
- acetyl-CoA [acetyl-CoA(4−)]: CHEBI:57288; formula C23H34N7O17P3S, charge -4; SMILES CC(=O)SCCNC(=O)CCNC(=O)[C@H](O)C(C)(C)COP(=O)([O-])OP(=O)([O-])OC[C@H]1O[C@@H](n2cnc3c(N)ncnc32)[C@H](O)[C@@H]1OP(=O)([O-])[O-]
- CO2 [carbon dioxide]: CHEBI:16526; formula CO2, charge 0; SMILES O=C=O
- NADPH [NADPH(4−)]: CHEBI:57783; formula C21H26N7O17P3, charge -4; SMILES NC(=O)C1=CN([C@@H]2O[C@H](COP(=O)([O-])OP(=O)([O-])OC[C@H]3O[C@@H](n4cnc5c(N)ncnc54)[C@H](OP(=O)([O-])[O-])[C@@H]3O)[C@@H](O)[C@H]2O)C=CC1
Reaction SMILES (left to right): [H]C(=O)CC(=O)[O-].NC(=O)C1=CC=C[N+]([C@@H]2O[C@H](COP(=O)([O-])OP(=O)([O-])OC[C@H]3O[C@@H](N4C=NC5=C4N=CN=C5N)[C@H](OP(=O)([O-])[O-])[C@@H]3O)[C@@H](O)[C@H]2O)=C1.CC(C)(COP(=O)([O-])OP(=O)([O-])OC[C@H]1O[C@@H](N2C=NC3=C2N=CN=C3N)[C@H](O)[C@@H]1OP(=O)([O-])[O-])[C@@H](O)C(=O)NCCC(=O)NCCS>>CC(=O)SCCNC(=O)CCNC(=O)[C@H](O)C(C)(C)COP(=O)([O-])OP(=O)([O-])OC[C@H]1O[C@@H](N2C=NC3=C2N=CN=C3N)[C@H](O)[C@@H]1OP(=O)([O-])[O-].O=C=O.NC(=O)C1=CN([C@@H]2O[C@H](COP(=O)([O-])OP(=O)([O-])OC[C@H]3O[C@@H](N4C=NC5=C4N=CN=C5N)[C@H](OP(=O)([O-])[O-])[C@@H]3O)[C@@H](O)[C@H]2O)C=CC1
Status: approved, chemically balanced.

Literature: PMID:13846369, PMID:13712439, PMID:39028195

Enzyme classification: EC 1.2.1.18, malonate-semialdehyde dehydrogenase (acetylating)
Gene Ontology function: GO:0018478 malonate-semialdehyde dehydrogenase (acetylating, [NAD(P)+]) activity
Cross-references: MetaCyc RXN-9958; KEGG R00706
Rhea entry RHEA:22988.
